Caption: N-Glycan processing and N-glycan-mediated quality control in the ER of plants. The OST complex transfers the assembled N-glycan precursor to accessible Asn residues within the glycosylation consensus sites of nascent polypeptides. The first N-glycan processing step is carried out by α-glucosidase I (GCSI). Upon trimming of another terminal Glc residue by GCSII, the protein with a mono-glucosylated N-glycan may enter the calnexin (CNX)/calreticulin cycle. Proper folded glycoproteins are released from the quality control process and can exit the ER. Aberrant glycoproteins that cannot attain their final conformation are sent for degradation by the ERAD pathway which requires MNS4/MNS5-mediated Man trimming and recognition by OS9. The class I α-mannosidase MNS3 hydrolyses a single α1,2-Man residue from the middle branch (B-branch see also Figure A) of the oligomannosidic N-glycan. MNS3 may act on folded as well as on partially folded glycoproteins. The subcellular site of MNS3 action is still obscure. While MNS3 has so far been exclusively found in Golgi-like structures (), ER-resident glycoproteins display N-glycans that have been trimmed by the MNS3-like ER-α-mannosidase activity. This figure is available in black and white in print and in color at Glycobiology online.
Paper: Plant protein glycosylation. Richard Strasser. Glycobiology. 2016 Sep;26(9):926-939. PMC5045529, F3
Pathway figure: N-Glycan processing and N-glycan-mediated quality control in the ER of plants
